Translation factors
Homo sapiens pathway, WikiPathways WP107
Classified as: translation pathway

Protein synthesis is the ultimate step of gene expression and a key control point for regulation. In particular, it enables cells to rapidly manipulate protein production without new mRNA synthesis, processing, or export. This pathway gives an overview of the translation factors involved in this process.

Proteins on this pathway have targeted assays available via the CPTAC Assay Portal.

Interactions (the order is not curated; it follows the arrows of the diagram):
1. (EIF2B3, EIF2B4, EIF2B1, EIF2B2, EIF2B5) -> (EIF2S2, EIF2S3, EIF2S1)
2. EEF2K -> EEF2
3. (EIF2AK1, EIF2AK2, EIF2AK3) -| (EIF2S2, EIF2S3, EIF2S1)
4. ITGB4BP (EIF6) -| Recruitment of 60S subunit and first peptide bond
5. EIF5A -> AUG
6. (EIF4EBP1, EIF4EBP2, EIF4EBP3) -| EIF4E

Also drawn, without a connecting line: (EIF1AY, EIF5B, EIF1AX); Elongation (EEF1A1, EEF1B2, EEF1A2, EEF1G, EEF1D); (PAIP1, PABPC1); (EIF4G3, EIF4G1); SUI1 (EIF1); (EIF3S9 (EIF3B), EIF3S3 (EIF3H), KIAA0664 (CLUH), EIF3S2 (EIF3I), EIF3S4 (EIF3G), EIF3S7 (EIF3D), EIF3S1 (EIF3J), EIF3S6 (EIF3E), EIF3S8 (EIF3C), EIF3S10 (EIF3A), EIF3S5 (EIF3F)); (EIF4A1, EIF4B, WBSCR1 (EIF4H), EIF4A2); Termination (ETF1, GSPT2)

Genes and proteins (50): EIF2AK1, ETF1, EIF4EBP1, EIF2B3, GSPT2, EIF1, EEF1A1, PAIP1, EIF1AY, EIF4A1, EIF3B, EIF4G3, EIF3H, EIF5, CLUH, EIF2S2, EIF4B, EIF4H, EIF2S3, EIF2B4, EIF4EBP2, EIF6, EIF3I, EIF2AK2, EIF2B1, EIF4G1, EIF5B, EEF1B2, EEF1A2, PABPC1, EIF3G, EIF3D, EEF1G, EIF2S1, EIF3J, EEF2K, EIF2B2, EIF4A2, EIF4E, EEF2, EIF4EBP3, EIF3E, EEF1D, EIF3C, EIF3A, EIF2B5, EIF2AK3, EIF5A, EIF3F, EIF1AX

Diagram labels: Initiation; Binds aminoacyl-tRNA; Translocation; 60S Subunit; Guanine Nucleotide Exchange; 40S Subunit; Recruitment of 43S Pre-initiation Complex; scanning; Cap Binding Complex
Notes on components:
- EIF2AK2: now E2K2 HUMAN
- EIF4G1: TrEMBL accession number O43177 refers to same protein.
References:
- Dever TE (2002) Gene-specific regulation by general translation factors. Cell. PMID 11909525